Curated chemical-gene interactions, Comparative Toxicogenomics Database
Organism: Bos taurus

The compound results in decreased activity of protein:
- ACO2, SOD2 (PMID 20106845)

The compound results in increased activity of protein:
- GCLC (PMID 7943345)

The compound results in increased expression of mRNA:
- GCLC (PMID 7943345)

Interactions in context:
- Cycloheximide inhibits the reaction [the compound results in increased expression of GCLC mRNA] (PMID 7943345)
- Dactinomycin inhibits the reaction [the compound results in increased expression of GCLC mRNA] (PMID 7943345)

Effects on cell and tissue processes:
- the compound results in increased superoxide anion generation, in Aorta, Endothelial Cells, Cells, Cultured, Mitochondria (PMID 20106845)

Compound: 2,3-dimethoxy-1,4-naphthoquinone (MeSH C063002)
